Curated chemical-gene interactions, Comparative Toxicogenomics Database
Organism: Canis lupus familiaris

Effects on cell and tissue processes:
- [alpha-methylhistamine binds to and results in increased activity of HRH3 protein] inhibits the reaction [the compound results in increased histamine secretion mediated by immunoglobulin], in Stomach (PMID 9324162)
- [Dimaprit binds to and results in increased activity of HRH2 protein] inhibits the reaction [the compound results in increased histamine secretion mediated by immunoglobulin], in Stomach (PMID 9324162)
- the compound results in increased histamine secretion mediated by immunoglobulin, in Stomach (PMID 8581519, 8930176, 9324162)

Compound: Pentagastrin (MeSH D010418)
